Reaction: 1,2-Bis(4-hydroxyphenyl)-2-propanol <-> H2O + 4,4'-Dihydroxy-alpha-methylstilbene (SABIO-RK)